EC 3.4.24.B7: matrix metalloproteinase-26 (BRENDA) (part 1 of 2)
Reaction: proteolytic degradation of proteins
Class: Hydrolases > Acting on peptide bonds (peptidases) > Metalloendopeptidases
Synonyms: endometase, endometase/matrilysin-2, M10.029, matrilysin 2, matrilysin-2, matrilysis-2/MMP-26, matrix metalloproteinase-26, metalloproteinases-26, MMP-26, MMP-26/endometase/matrilysin-2, More

Protein:
- Homo sapiens, Mus musculus [Park 2002, Park 2003, Li 2004, Savinov 2006, Yamamoto 2004, Marchenko 2004, Ahokas 2005, Liu 2005, Lee 2007, Lee 2006, Skoog 2006, Mellanen 2006, Emingil 2006, Bister 2007, Ahokas 2006, Park 2010, Galewska 2010, Souza Freitas 2009, Zhao 2009, Li 2009, Kuivanen 2009, Deng 2010, Liu 2010, Zhang 2011]
- enzyme proform contains a unique cystene switch sequence Pro-His81-Cys-Gly-Xaa-Xaa-Asp; Homo sapiens [Marchenko 2002]
- MMP26 (F6QMZ1); Macaca mulatta [Almeida-Francia 2012]
- MMP26 (Q9NRE1); Homo sapiens [Marchenko 2001, Park 2000, Pilka 2006, Gruber 2011, Yang 2012, Mu 2013, Xu 2015, Zhang 2019]
- MMP26 (Q9NRE1) (enzyme shares minimal domain organisation and a threonine residue adjacent to the zinc-binding site with matrilysin); Homo sapiens [Uria 2000]

Reaction and mechanism:
- proteolytic degradation of proteins (active site structure); Homo sapiens [Park 2003]
- proteolytic degradation of proteins (consensus cleavage sequence is Pro-Glu-Xaa/Leu-Xaa-Thr-Xaa); Homo sapiens [Marchenko 2001]
- proteolytic degradation of proteins (mechanism, His81 plays a significant role in functional modification); Homo sapiens [Marchenko 2002]

Natural substrates and products:
- increased level and activation of MMP-26 in gingival crevicular fluid is associated with an enhanced severity of periodontal inflammation, suggesting that MMP-26 can participate in the progression of periodontal diseases; Homo sapiens [Emingil 2006]
- activated pro-MMP-9 + H2O -> ?; Homo sapiens [Gruber 2011]
- alpha1-antitrypsin + H2O -> ? (MMP-26 by cleaving and inactivating the alpha1-antitrypsin serpin, operates as a unique functional link that regulates a coordinated interplay between Ser and metalloproteinases in estrogen-dependent neoplasm. Involvement of MMP-26 in inflammation and malignant progression of estrogen-dependent tumor); Homo sapiens [Li 2004]
- denatured collagen type I + H2O -> ?; Homo sapiens [Gruber 2011]
- denatured collagen type II + H2O -> ?; Homo sapiens [Gruber 2011]
- denatured collagen type III + H2O -> ?; Homo sapiens [Gruber 2011]
- denatured collagen type IV + H2O -> ?; Homo sapiens [Gruber 2011]
- Fibrinogen + H2O -> ?; Homo sapiens [Gruber 2011]
- Fibronectin + H2O -> ?; Homo sapiens [Zhao 2009, Gruber 2011]
- Gelatin + H2O -> ?; Homo sapiens [Zhao 2009]
- insulin-like growth factor binding protein 1 + H2O -> ?; Homo sapiens [Gruber 2011]
- pro-MMP-9 + H2O -> MMP-9 + MMP-9 propeptide; Homo sapiens [Zhao 2009]
- pro-MMP-9 + H2O -> MMP-9 + MMP-9 propeptide (MMP-26 can activate MMP-9 by cleavage of some sites in pro-MMP-9); Homo sapiens [Galewska 2010]
- proteins + H2O -> peptides; Homo sapiens [Marchenko 2002, Park 2003]
- proteins + H2O -> peptides (enzyme might be rsponsible for inactivation of cytokins and serpins); Homo sapiens [Park 2000]
- proteins + H2O -> peptides (enzyme plays an important specific role in tumor progression and angiogenesis); Homo sapiens [Marchenko 2001]
- proteins + H2O -> peptides (potentially implicated in tumor progression); Homo sapiens [Uria 2000]
- Type IV collagen + H2O -> ?; Homo sapiens [Zhao 2009, Gruber 2011]
- vibronectin + H2O -> ?; Homo sapiens [Zhao 2009]
- Vitronectin + H2O -> ?; Homo sapiens [Gruber 2011]

Substrates and products:
- no activity with collagens, laminin, elastin, beta-casein, plasminogen, soybean trypsin inhibitor, Bowman-Birk inhibitor; Homo sapiens [Park 2000]
- the enzyme exhibits an unconventional PH81CGVPD Cys switch motif; Homo sapiens [Li 2004]
- (7-methoxycoumarin)-4-yl-acetyl-Pro-Leu-Ala-Nva-(N-3-(2,4-dinitrophenyl)-L-2,3-diaminopropionyl)-Ala-Arg-NH2 + H2O -> (7-methoxycoumarin)-4-yl-acetyl-Pro-Leu-Ala + Nva-(N-3-(2,4-dinitrophenyl)-L-2,3-diaminopropionyl)-Ala-Arg-NH2 (among the fluorescent peptide substrates analyzed, 7-amido-4-methylcoumaryl-Pro-Leu-Ala-Nva-(N-3-(2,4-dinitrophenyl)-L-2,3-diaminopropionyl)-Ala-Arg-NH2 displays the highest specificity constant); Homo sapiens [Park 2002]
- (7-methoxycoumarin)-4-yl-acetyl-Pro-Leu-Gly-Leu-(N-3-(2,4-dinitrophenyl)-L-2,3-diaminopropionyl)-Ala-Arg-NH2 + H2O -> ?; Homo sapiens [Li 2004]
- (7-methoxycoumarin-4-yl)acetyl-PKPLAL-Dpa-AR-NH2 + H2O -> ? (synthetic fluorogenic peptide derived of matrix metalloproteinases); Homo sapiens [Park 2000]
- (7-methoxycoumarin-4-yl)acetyl-PKPLAL-Dpa-AR-NH2 + H2O -> ? (synthetic fluorogenic peptide, catalytic domain of the enzyme); Homo sapiens [Marchenko 2001]
- (7-methoxycoumarin-4-yl)acetyl-PLAQAV-Dpa-RSSSR-NH2 + H2O -> ? (synthetic fluorogenic peptide derived of tumor necrosis factor-alpha converting enzyme); Homo sapiens [Park 2000]
- (7-methoxycoumarin-4-yl)acetyl-PLGL-Dpa-AR-NH2 + H2O -> ? (synthetic fluorogenic peptide); Homo sapiens [Marchenko 2002]
- (7-methoxycoumarin-4-yl)acetyl-PLGL-Dpa-AR-NH2 + H2O -> ? (synthetic fluorogenic peptide derived of matrix metalloproteinases); Homo sapiens [Park 2000]
- (7-methoxycoumarin-4-yl)acetyl-PLGL-Dpa-AR-NH2 + H2O -> ? (synthetic fluorogenic peptide, derived from the catalytic domain of the enzyme); Homo sapiens [Marchenko 2001]
- (7-methoxycoumarin-4-yl)acetyl-PLGL-Dpa-AR-NH2 + H2O -> ? (synthetic fluorogenic substrate); Homo sapiens [Uria 2000]
- (7-methoxycoumarin-4-yl)acetyl-Pro-Cha-Gly-norvaline-His-Ala-Dpa-NH2 + H2O -> ? (synthetic fluorogenic substrate); Homo sapiens [Uria 2000]
- (7-methoxycoumarin-4-yl)acetyl-RPKPVA-norvaline-WMK-(2,4-dinitrophenyl)-NH2 + H2O -> ? (synthetic fluorogenic peptide, catalytic domain of the enzyme); Homo sapiens [Marchenko 2001]
- (7-methoxycoumarin-4-yl)acetyl-RPKPVE-norvaline-WMK-(2,4-dinitrophenyl)-NH2 + H2O -> ? (synthetic fluorogenic peptide derived of matrix metalloproteinases); Homo sapiens [Park 2000]
- (7-methoxycoumarin-4-yl)acetyl-RPKPYA-norvaline-WMK-(2,4-dinitrophenyl)-NH2 + H2O -> ? (synthetic fluorogenic peptide derived of matrix metalloproteinases); Homo sapiens [Park 2000]
- (7-methoxycoumarin-4-yl)acetyl-RPKPYA-norvaline-WMK-(2,4-dinitrophenyl)-NH2 + H2O -> ? (synthetic fluorogenic peptide, catalytic domain of the enzyme); Homo sapiens [Marchenko 2001]
- alpha1-antitrypsin + H2O -> ? (the enzyme is highly efficient in cleaving the the serpin alpha1-antitrypsin at the positions Gln135-/-Leu136, Glu223-/-Val224, Phe376-/-Leu377, and Pro381-/-Met382); Homo sapiens [Li 2004]
- alpha1-proteinase inhibitor + H2O -> ?; Homo sapiens [Park 2000]
- alpha1-proteinase inhibitor + H2O -> ? (MMP-26 cleaves Phe352Leu353 and Pro357Met358 in the reactive loop of alpha1-proteinase inhibitor, probably rendering the substrate inactive); Homo sapiens [Park 2002]
- casein + H2O -> ? (zymography); Homo sapiens [Galewska 2010]
- denatured collagen + H2O -> ?; Homo sapiens [Marchenko 2001]
- DQ-gelatin + H2O -> ? (fluorescein conjugated substrate from pig skin); Homo sapiens [Mu 2013]
- Fibrinogen + H2O -> ? (complete degradation); Homo sapiens [Uria 2000]
- Fibrinogen + H2O -> ? (complete degradation, cleavage sequenced of the peptide chains, overview); Homo sapiens [Marchenko 2001]
- Fibronectin + H2O -> ?; Homo sapiens [Uria 2000]
- Fibronectin + H2O -> ? (cleavage sequence is PVA44-V45SQS); Homo sapiens [Marchenko 2001]
- Gelatin + H2O -> ?; Homo sapiens [Uria 2000]
- insulin-like growth factor-binding protein-1 + H2O -> ? (cleaves His140Val141 in insulin-like growth factor-binding protein-1, probably rendering the substrate inactive); Homo sapiens [Park 2002]
- peptide + H2O -> ? (the optimal cleavage motifs for MMP-26 are Lys-Pro-Ile(Leu)-Ser-/-Leu(Met)-Ile(Thr)-Ser(Ala)-Ser. The strongest preference is observed at the P1' and P2 sites where hydrophobic residues are favored. Proline is preferred at P3, and serine is preferred at P1); Homo sapiens [Park 2002]
- pro-MMP-9 + H2O -> MMP-9 + MMP-9 propeptide; Homo sapiens [Galewska 2010]
- progelatinase B + H2O -> gelatinase B (substrate becomes activated, both enzymes can act as coordinately as part of a proteolytic cascade); Homo sapiens [Uria 2000]
- proteins + H2O -> peptides; Homo sapiens [Park 2000]
- proteins + H2O -> peptides (wide substrate specificity); Homo sapiens [Marchenko 2001, Uria 2000]
- type I gelatin + H2O -> ?; Homo sapiens [Park 2000]
- Type IV collagen + H2O -> ?; Homo sapiens [Uria 2000]
- Vitronectin + H2O -> ? (complete degradation, cleavage sequence is PPEG134-I135DSR); Homo sapiens [Marchenko 2001]

Metals and ions:
- Ca2+ (MMP-26 has one high-affinity and one low-affinity calcium binding site. High-affinity calcium binding is restored at physiologically low calcium conditions with a calcium-dissociation constant of 63 nM without inducing secondary and tertiary structural changes. Low-affinity calcium binding is restored at relatively high calcium concentrations and shows a low-affinity calcium-dissociation constant value of 0.12 mM, which is accompanied with the recovery of enzymatic activity reversibly and tertiary structural changes, but without secondary structural rearrangements); Homo sapiens [Lee 2007]
- Ca2+ (required); Homo sapiens [Park 2010, Galewska 2010]
- Zn2+; Homo sapiens [Marchenko 2001]
- Zn2+ (a zinc metalloproteinase); Homo sapiens [Park 2002]
- Zn2+ (contains a zinc-binding site, coordination of zinc at the active site); Homo sapiens [Uria 2000]
- Zn2+ (zinc ion in the catalytic domain interacts with the conserved sequence PRCXXPD); Homo sapiens [Marchenko 2002]
- Zn2+ (zinc-binding motif VATHEIGHSLGLQH); Homo sapiens [Park 2000]

Activators (+):
- the hydrolytic activity of endometase is detergent concentration dependent, exhibiting a bell-shaped curve with its maximum activity near the critical micelle concentration of nonionic detergents tested, overview. Monomer of detergents may activate and stabilize MMPs to enhance catalysis, but micelle of detergents may sequester enzyme and block the substrate binding site to impede catalysis; Homo sapiens [Park 2010]
- Brij-35 (optimally activating at 0.056 mM, at concentrations above the critical micelle concentration, it inhibits the enzyme noncompetitively at 0.05%, i.e. 0.417 mM); Homo sapiens [Park 2010]
- SDS (optimally activating at 0.0095 mM, at concentrations above the critical micelle concentration); Homo sapiens [Park 2010]
- Tetradecyltrimethylammonium bromide (optimally activating at 0.0075 mM, at concentrations above the critical micelle concentration); Homo sapiens [Park 2010]
- Triton X-100 (optimally activating at 0.140 mM, at concentrations above the critical micelle concentration); Homo sapiens [Park 2010]
- Tween 20 (optimally activating at 0.079 mM, at concentrations above the critical micelle concentration); Homo sapiens [Park 2010]

Inhibitors (-):
- the hydrolytic activity of endometase is detergent concentration dependent, exhibiting a bell-shaped curve with its maximum activity near the critical micelle concentration of nonionic detergents tested, overview. Monomer of detergents may activate and stabilize MMPs to enhance catalysis, but micelle of detergents may sequester enzyme and block the substrate binding site to impede catalysis; Homo sapiens [Park 2010]
- (3R)-N-hydroxy-2-[(4-methoxyphenyl)sulfonyl]-1,2,3,4-tetrahydroisoquinoline-3-carboxamide; Homo sapiens [Park 2002]
- (3S)-N-hydroxy-2-[(4-methoxyphenyl)sulfonyl]-1,2,3,4-tetrahydroisoquinoline-3-carboxamide; Homo sapiens [Park 2002]
- 4-Aminobenzoyl-Gly-Pro-D-Leu-D-Ala-NHOH; Homo sapiens [Park 2002]
- AG3340; Homo sapiens [Li 2004]
- Brij-35 (optimally activating at 0.056 mM, at concentrations above the critical micelle concentration, it inhibits the enzyme noncompetitively at 0.05%, i.e. 0.417 mM); Homo sapiens [Park 2010]
- hydroxamate inhibitors; Homo sapiens [Marchenko 2001]
- hydroxamate matrix metalloproteinase inhibitors; Homo sapiens [Park 2003]
- MAG-181 (mercaptosulfide matrix metalloproteinase inhibitor); Homo sapiens [Park 2003]
- MAG-182 (mercaptosulfide matrix metalloproteinase inhibitor); Homo sapiens [Park 2003]
- matrix metalloproteinase inhibitor BB-94; Homo sapiens [Uria 2000]
- matrix metalloproteinase inhibitor GM6001; Homo sapiens [Marchenko 2001, Park 2003]
- matrix metalloproteinase inhibitor TIMP-1; Homo sapiens [Marchenko 2001]
- matrix metalloproteinase inhibitor TIMP-2; Homo sapiens [Marchenko 2001]
- N-[(2R)-2-(hydroxamidocarbonylmethyl)-4-methylpentanoyl]-L-tryptophan (i.e. GM6001); Homo sapiens [Park 2002]
- SDS (optimally activating at 0.0095 mM, at concentrations above the critical micelle concentration); Homo sapiens [Park 2010]
- Tetradecyltrimethylammonium bromide (optimally activating at 0.0075 mM, at concentrations above the critical micelle concentration); Homo sapiens [Park 2010]
- Triton X-100 (optimally activating at 0.140 mM, at concentrations above the critical micelle concentration); Homo sapiens [Park 2010]
- Tween 20 (optimally activating at 0.079 mM, at concentrations above the critical micelle concentration); Homo sapiens [Park 2010]
- YHJ-294-1 (mercaptosulfide matrix metalloproteinase inhibitor); Homo sapiens [Park 2003]
- YHJ-294-2 (mercaptosulfide matrix metalloproteinase inhibitor); Homo sapiens [Park 2003]
- YHJ-72 (mercaptosulfide matrix metalloproteinase inhibitor); Homo sapiens [Park 2003]
- YHJ-73 (mercaptosulfide matrix metalloproteinase inhibitor); Homo sapiens [Park 2003]
- YHJ-74 (mercaptosulfide matrix metalloproteinase inhibitor); Homo sapiens [Park 2003]
- YHJ-75 (mercaptosulfide matrix metalloproteinase inhibitor); Homo sapiens [Park 2003]

Ki:
- detergent inhibition kinetics, overview; Homo sapiens [Park 2010]
- 0.00000036 mM for N-[(2R)-2-(hydroxamidocarbonylmethyl)-4-methylpentanoyl]-L-tryptophan; Homo sapiens [Park 2002]
- 0.0000015 mM for (3R)-N-hydroxy-2-[(4-methoxyphenyl)sulfonyl]-1,2,3,4-tetrahydroisoquinoline-3-carboxamide; Homo sapiens [Park 2002]
- 0.0000015 mM for AG3340; Homo sapiens [Li 2004]
- 0.0000028 mM for YHJ-294-2 (pH 7.5, 25°C); Homo sapiens [Park 2003]
- 0.0000029 mM for 4-Aminobenzoyl-Gly-Pro-D-Leu-D-Ala-NHOH; Homo sapiens [Park 2002]
- 0.0000086 mM for YHJ-75 (pH 7.5, 25°C); Homo sapiens [Park 2003]
- 0.000017 mM for MAG-182 (pH 7.5, 25°C); Homo sapiens [Park 2003]
- 0.000028 mM for YHJ-73 (pH 7.5, 25°C); Homo sapiens [Park 2003]
- 0.00006 mM for (3S)-N-hydroxy-2-[(4-methoxyphenyl)sulfonyl]-1,2,3,4-tetrahydroisoquinoline-3-carboxamide; Homo sapiens [Park 2002]
- 0.000081 mM for MAG-181 (pH 7.5, 25°C); Homo sapiens [Park 2003]
- 0.000082 mM for YHJ-74 (pH 7.5, 25°C); Homo sapiens [Park 2003]
- 0.00016 mM for YHJ-72 (pH 7.5, 25°C); Homo sapiens [Park 2003]
- 0.00045 mM for YHJ-294-1 (pH 7.5, 25°C); Homo sapiens [Park 2003]
- 0.24 mM for Brij-35 (pH 7.5, 25°C); Homo sapiens [Park 2010]

IC50:
- 0.0034 mM for 4-Aminobenzoyl-Gly-Pro-D-Leu-D-Ala-NHOH; Homo sapiens [Park 2002]
- 0.079 mM for Tetradecyltrimethylammonium bromide (pH 7.5, 25°C); Homo sapiens [Park 2010]
- 0.11 mM for SDS (pH 7.5, 25°C); Homo sapiens [Park 2010]
- 0.56 mM for Brij-35 (pH 7.5, 25°C); Homo sapiens [Park 2010]
- 0.64 mM for Tween 20 (pH 7.5, 25°C); Homo sapiens [Park 2010]
- 1.3 mM for Triton X-100 (pH 7.5, 25°C); Homo sapiens [Park 2010]

Specific activity:
- 133000000 µmol/min/mg (fluorescent units/mg, pH 7.5, 22°C); Homo sapiens [Mu 2013]

Function:
- MMP-26 and MMP-9 may contribute to the more aggressive behavior of squamous cell carcinomas in organ transplant recipients; Homo sapiens [Kuivanen 2009]
- under physiological conditions, a lipid or membrane microenvironment may regulate enzymatic activity; Homo sapiens [Park 2010]
- malfunction (silencing of the MMP-26 gene significantly retardes the invasiveness of A-549 cells); Homo sapiens [Zhang 2011]
- physiological function (MMP-26 contributes to A-549 cell invasion and migration in vitro. MMP-26 plays an important role in local through coordination with MMP-9); Homo sapiens [Zhang 2011]
- physiological function (MMP-26 is implicated in genesis, progression, invasion and metastasis of several types of human cancers); Homo sapiens [Li 2009]
- physiological function (MMP-26 may possess critical roles in the processes of tumor invasion, angiogenesis, and metastasis); Homo sapiens [Zhao 2009]
- physiological function (MMP-26 participates in activation other members of the MMP family); Homo sapiens [Galewska 2010]
- physiological function (MMP-26 plays an important role in local invasion, and angiogenesis. MMP-26 contributes to tumor development and to the restoration of tissue injury. The spreading cell ratio of MMP-26 transfected cells is significantly higher than parental U251 cells); Homo sapiens [Deng 2010]
- physiological function (MMP-26 plays an important role of in matrix modulation during disc health and degeneration); Homo sapiens [Gruber 2011]
- physiological function (MMP26 is a marker of the predecidual, secretory endometrium. During the second half of the late secretory phase, and during decidualization, MMP26 loses its response to progesterone concurrent with the loss of epithelial progesterone receptor. The decline in MMP26 levels between the mid- and late secretory phases may play a role in the receptive window for embryo implantation); Macaca mulatta [Almeida-Francia 2012]
- physiological function (MMP26-transfected MCF-7 cells demonstrate increased atypia, including unusual mitotic figures, glucogen pools and special lysosomes in the cytoplasm. The adherence and spreading ability of MMP26-transfected cells are significantly increased compared with cells in the control group. The migration and invasion ability of MMP26-transfected cells is dramatically accelerated compared with the control group, but markedly reduced in the presence of anti-MMP26 antibody. MMP26 also increases the malignant phenotype in vivo. The number of vessel branches and the total length of vessels induced by MMP26-transfected cells are significantly increased compared to those induced by nontransfected cells); Homo sapiens [Yang 2012]
- physiological function (overexpression of MMP26 in SW-1353 chondrosarcoma cells increases cell invasiveness, while inhibition of MMP26 decreases cell invasiveness. Inhibition of Wnt signaling significantly decreases the effect of MMP26 on cancer cell invasion); Homo sapiens [Xu 2015]
- physiological function (the matrilysins, also known as MMP-7 or matrilysin-1 and MMP-26 or matrilysin-2, are involved in cell proliferation, apoptosis, invasion, and metastasis. Matrilysin-2 plays a role in the process of tissue remodeling and growth in the studied tumors, but it does not relate to the their distinct patterns of aggressiveness); Homo sapiens [Souza Freitas 2009]

Expression:
- endometrial MMP26 expression is dependent on the presence of progesterone in the early secretory phase and then gradually becomes refractory to progesterone stimulation in the late secretory phase; Macaca mulatta [Almeida-Francia 2012]
- down-regulated (significant downregulation of expression of MMP-26, and significant 9.8fold upregulation of TGF-beta in more degenerated discs versus healthier discs); Homo sapiens [Gruber 2011]
- down-regulated (there is significant downregulation of expression of MMP-26 in more degenerated discs vs. healthier discs); Homo sapiens [Gruber 2011]
- up-regulated (regulatory effects of gonadotropin-releasing hormone I and gonadotropin-releasing hormone II, GnRH I and GnRH II, on the expression of MMP-26 in human immortalized cytotrophoblast-like cell line, B6Tert-1. The activation of JNK, but not ERK1/2, is required for GnRH I and II-stimulated MMP-26 production in B6Tert-1 cells and primary cytotrophoblasts); Homo sapiens [Liu 2010]

Localisation:
- cytoplasm; Homo sapiens [Li 2009]
- endoplasmic reticulum residues 88-123 function to localize MMP-26 to the endoplasmic reticulum; Homo sapiens [Zhang 2019]

Source tissue:
- MMP-26 exists in the form of complexes with other extracellular matrix components and/or their tissue inhibitors in control and preeclamptic subjects, overview; Homo sapiens [Galewska 2010]
- MMP-26 expression analysis; Homo sapiens [Kuivanen 2009]
- MMP-26 immunohistochemic expression analysis and comparison to MMP-7 or matrilysin-1, overview; Homo sapiens [Souza Freitas 2009]
- MMP-26 is not expressed in mammary epithelium; Homo sapiens [Savinov 2006]
- MMP-26 real-time PCR expression analysis, overview; Homo sapiens [Liu 2010]
- MMP-26 shows unique but complex expression patterns in normal and abnormal tissue, RT-PCR expression analysis, overview; Homo sapiens [Deng 2010]
- RT-PCR MMP-26 expression profiling in different human cancer tissues, several cancer tissue show elevated MMP-26 expression compared to benign tissue; Homo sapiens [Zhao 2009]
- matrilysin-2 mRNA expression is undetectable or only faintly detected in non-tumor tissues; Homo sapiens [Yamamoto 2004]
- no expression in testis, heart, brain, lung, liver, thymus, and melanoma G361 cell; Homo sapiens [Park 2000]
- no expression rate of MMP-26 in healthy lung tissue; Homo sapiens [Li 2009]
- no transcripts detectable in the endometrial stroma and vasculature; Macaca mulatta [Almeida-Francia 2012]
- very restricted expression pattern; Homo sapiens [Uria 2000]
- A-549 cell; Homo sapiens [Deng 2010, Zhang 2011]
- A-549 cell (lung carcinoma, gene expression); Homo sapiens [Uria 2000]
- adenomatoid odontogenic tumor cell (epithelium and stroma of adenomatoid odontogenic tumors, overview); Homo sapiens [Souza Freitas 2009]
- ameloblastoma cell (epithelium and stroma of amelobastomas, overview); Homo sapiens [Souza Freitas 2009]
- annulus fibrosus disci intervertebralis; Homo sapiens [Gruber 2011]
- B6Tert-1 cell (an immortalized cytotrophoblast-like cell line); Homo sapiens [Liu 2010]
- brain; Homo sapiens [Zhao 2009]
- brain (fetal, gene expression); Homo sapiens [Marchenko 2001]
- brain cancer cell (elevated MMP-26 expression level); Homo sapiens [Zhao 2009]
- breast; Homo sapiens [Zhao 2009]
- breast cancer cell (elevated MMP-26 expression level); Homo sapiens [Zhao 2009]
- breast carcinoma cell; Homo sapiens [Savinov 2006]
- breast carcinoma cell (gene expression); Homo sapiens [Marchenko 2001]
- carcinoma cell; Homo sapiens [Deng 2010]
- colon (decending and transverse, gene expression); Homo sapiens [Marchenko 2001]
- colon carcinoma cell (beta-catenin regulates the gene of MMP-26, a novel metalloproteinase expressed both in carcinomas and normal epithelial cells); Homo sapiens [Marchenko 2004]
- colonic cancer cell (elevated MMP-26 expression level); Homo sapiens [Zhao 2009]
- cytotrophoblast (primary cell culture); Homo sapiens [Liu 2010]
- endometrial adenocarcinoma cell (gene expression); Homo sapiens [Uria 2000, Park 2000]
- endometrium; Homo sapiens [Marchenko 2004]
- epithelial cancer cell; Homo sapiens [Deng 2010]
- epithelial cell; Homo sapiens [Deng 2010]
- epithelial cell (beta-catenin regulates the gene of MMP-26, a novel metalloproteinase expressed both in carcinomas and normal epithelial cells); Homo sapiens [Marchenko 2004]
- esophageal cancer cell; Homo sapiens [Zhao 2009]
- esophageal squamous cell carcinoma cell (33 out of 34 of the primary tumors express MMP-26. Most abundant expression concentrates in grade I-II tumors. In normal esophagus, the basal cells are usually negative for MMP-26, except for occasional basal cells at the top of epidermal papillae. MMP-26 is already upregulated in dysplasia. Tumor cells making contact with islets undergoing apoptosis show prominent MMP-26 staining, and inflammation upregulates MMP-26 expression. When the invasive islet escapes through the basement membrane, MMP-26 expression becomes abundant. The pushing border of the tumor only shows dispersed MMP-26 staining, and MMP-26 does not colocalize with proliferation or apoptosis. Neoplastic islands are often positive for MMP-26. In 2 out of 4 lymph nodes, MMP-26 is detected in metastatic tumor cells, where individual cancer cells expressed MMP-26 on the border of apoptotic areas non-neoplastic epithelium); Homo sapiens [Ahokas 2006]
- esophageal squamous cell carcinoma cell (overexpression in 24 of the 50 esophageal squamous cell carcinoma tissues. Overexpression is significantly correlated with depth of invasion, lymph node metastasis amd an advance in pathological tumor node metastasis stage); Homo sapiens [Yamamoto 2004]
- esophagus; Homo sapiens [Zhao 2009]
- eye (apical epithelial conjunctiva cells of the human eye); Homo sapiens [Marchenko 2004]
- fibroblast; Homo sapiens [Skoog 2006]
- gastric cancer cell; Homo sapiens [Zhao 2009]
- gingiva (slightly enhanced MMP-26 staining in HIV+ gingival tissue samples in comparison with controls); Homo sapiens [Mellanen 2006]
- gingival fluid (from patients with aggressive periodontitis, with chronic periodontitis, with gingivitis and periodontally healthy subjects. Patients with aggressive periodontitis and patients with chronic periodontitis have elevated MMP-26 levels and degrees of activation compared with the gingivitis and healthy groups. The gingivitis group has higher MMP-26 levels and degree of activation compared to the healthy group); Homo sapiens [Emingil 2006]
- glandular epithelium; Macaca mulatta [Almeida-Francia 2012]
- glioma cell; Homo sapiens [Deng 2010]
- hair follicle (in intact skin MMP-26 is expressed only in hair follicles); Homo sapiens [Ahokas 2005]
- head; Homo sapiens [Zhao 2009]
- head and neck squamous cell carcinoma cell line (elevated MMP-26 expression level); Homo sapiens [Zhao 2009]
- HL-60 cell (promyelocytic leukemia, gene expression); Homo sapiens [Uria 2000]
- IGROV-1 cell; Homo sapiens [Li 2004]
- intervertebral disc (constitutive expression. Protein is found in both disc cells and in the disc extracellular matrix. MMP-26 is identified in the outer and inner annulus and in the nucleus pulposus. Fewer cells show localization in the inner vs. outer annulus, and localization is sparse in the nucleus); Homo sapiens [Gruber 2011]
- intervertebral disc (in the outer and inner annulus and in the nucleus pulposus); Homo sapiens [Gruber 2011]
- Ishikawa cell; Homo sapiens [Li 2004]
- JEG-3 cell (a choriocarcinoma cell line); Homo sapiens [Liu 2010]
- keratinocyte (matrilysin-2 (matrix metalloproteinase-26) is upregulated in keratinocytes during wound repair and early skin carcinogenesis. MMP-26 is expressed by laminin-5-positive keratinocytes in the migrating area during wound repair, in benign skin disorders characterized by inflammation and microdisruptions of basement membrane. MMP-26 may be upregulated in basal keratinocytes even without tumorigenesis because of altered cell-matrix interactions and inflammation); Homo sapiens [Ahokas 2005]
- kidney; Homo sapiens [Zhao 2009]
- kidney (adult and fetal, gene expression); Homo sapiens [Marchenko 2001]
- kidney cancer cell; Homo sapiens [Marchenko 2004]
- kidney cancer cell (no elevated MMP-26 expression level); Homo sapiens [Zhao 2009]
- leukocyte (of peripheral blood, gene expression); Homo sapiens [Marchenko 2001]
- lung; Homo sapiens [Zhao 2009]
- lung adenocarcinoma cell (gene expression); Homo sapiens [Uria 2000]
- lung cancer cell (atypical hyperplasia, low expression rate of MMP-26); Homo sapiens [Li 2009]
- lung cancer cell (elevated MMP-26 expression level); Homo sapiens [Zhao 2009]
- lung cancer cell (gene expression); Homo sapiens [Marchenko 2001]
- lymphocyte; Homo sapiens [Zhao 2009]
- macrophage; Homo sapiens [Skoog 2006]
- macrophage (matrix metalloproteinase-26 is associated with macrophages and polymorphonuclear leukocytes); Homo sapiens [Li 2004]
- mammary ductal carcinoma cell (in the course of further disease progression through stages I to III, the expression of MMP-26 decreases. The expression of MMP-26 in ductal carcinomas correlates with a longer patient survival); Homo sapiens [Savinov 2006]
- MCF-7 cell; Homo sapiens [Li 2004, Deng 2010]
- MCF-7 cell (MMP-26 predominantly accumulates in its proenzyme form in the intracellular milieu of the transfected breast carcinoma MCF-7 cells); Homo sapiens [Marchenko 2004]
- MDA-MB-435 cell; Homo sapiens [Li 2004]
- melanoma cell (elevated MMP-26 expression level); Homo sapiens [Zhao 2009]
- neck; Homo sapiens [Zhao 2009]
- non-Hodgkin lymphoma cell (no elevated MMP-26 expression level); Homo sapiens [Zhao 2009]
- non-small cell lung cancer cell (high expression rate of MMP-26); Homo sapiens [Li 2009]
- nucleus pulposus; Homo sapiens [Gruber 2011]
- ovary; Homo sapiens [Zhao 2009]

References:
[Marchenko 2001] Marchenko, G.N.; Ratnikov, B.I.; Rozanov, D.V.; Godzik, A.; Deryugina, E.I.; Strongin, A.Y. Characterization of matrix metalloproteinase-26, a novel metalloproteinase widely expressed in cancer cells of epithelial origin (2001), Biochem. J., 356, 705-718.
[Uria 2000] Uria, J.A.; Lopez-Otin, C. Matrilysin-2, a new matrix metalloproteinase expressed in human tumors and showing the minimal domain organization required for secretion, latency, and activity (2000), Cancer Res., 60, 4745-4751.
[Park 2000] Park, H.I.; Ni, J.; Gerkema, F.E.; Liu, D.; Belozerov, V.E.; Sang, Q.X. Identification and characterization of human endometase (Matrix metalloproteinase-26) from endometrial tumor (2000), J. Biol. Chem., 275, 20540-20544.
[Marchenko 2002] Marchenko, N.D.; Marchenko, G.N.; Strongin, A.Y. Unconventional activation mechanisms of MMP-26, a human matrix metalloproteinase with a unique PHCGXXD cysteine-switch motif (2002), J. Biol. Chem., 277, 18967-18972.
[Park 2002] Park, H.I.; Turk, B.E.; Gerkema, F.E.; Cantley, L.C.; Sang, Q.X. Peptide substrate specificities and protein cleavage sites of human endometase/matrilysin-2/matrix metalloproteinase-26 (2002), J. Biol. Chem., 277, 35168-35175.
[Park 2003] Park, H.I.; Jin, Y.; Hurst, D.R.; Monroe, C.C.; Lee, S.; Schwartz, M.A.; Sang, Q.X. The intermediate S1' pocket of the endometase/matrilysin-2 active site revealed by enzyme inhibition kinetic studies, protein sequence analyses, and homology modeling (2003), J. Biol. Chem., 278, 51646-51653.
[Li 2004] Li, W.; Savinov, A.Y.; Rozanov, D.V.; Golubkov, V.S.; Hedayat, H.; Postnova, T.I.; Golubkova, N.V.; Linli, Y.; Krajewski, S.; Strongin, A.Y. Matrix metalloproteinase-26 is associated with estrogen-dependent malignancies and targets alpha1-antitrypsin serpin (2004), Cancer Res., 64, 8657-8665.
[Savinov 2006] Savinov, A.Y.; Remacle, A.G.; Golubkov, V.S.; Krajewska, M.; Kennedy, S.; Duffy, M.J.; Rozanov, D.V.; Krajewski, S.; Strongin, A.Y. Matrix metalloproteinase 26 proteolysis of the NH2-terminal domain of the estrogen receptor beta correlates with the survival of breast cancer patients (2006), Cancer Res., 66, 2716-2724.
[Yamamoto 2004] Yamamoto, H.; Vinitketkumnuen, A.; Adachi, Y.; Taniguchi, H.; Hirata, T.; Miyamoto, N.; Nosho, K.; Imsumran, A.; Fujita, M.; Hosokawa, M.; Hinoda, Y.; Imai, K. Association of matrilysin-2 (MMP-26) expression with tumor progression and activation of MMP-9 in esophageal squamous cell carcinoma (2004), Carcinogenesis, 25, 2353-2360.
[Marchenko 2004] Marchenko, N.D.; Marchenko, G.N.; Weinreb, R.N.; Lindsey, J.D.; Kyshtoobayeva, A.; Crawford, H.C.; Strongin, A.Y. beta-Catenin regulates the gene of MMP-26, a novel metalloproteinase expressed both in carcinomas and normal epithelial cells (2004), Int. J. Biochem. Cell Biol., 36, 942-956.
[Ahokas 2005] Ahokas, K.; Skoog, T.; Suomela, S.; Jeskanen, L.; Impola, U.; Isaka, K.; Saarialho-Kere, U. Matrilysin-2 (matrix metalloproteinase-26) is upregulated in keratinocytes during wound repair and early skin carcinogenesis (2005), J. Invest. Dermatol., 124, 849-856.
[Liu 2005] Liu, G.; Zhang, X.; Lin, H.; Li, Q.; Wang, H.; Ni, J.; Amy Sang, Q.X.; Zhu, C. Expression of matrix metalloproteinase-26 (MMP-26) mRNA in mouse uterus during the estrous cycle and early pregnancy (2005), Life Sci., 77, 3355-3365.
[Lee 2007] Lee, S.; Park, H.I.; Sang, Q.X. Calcium regulates tertiary structure and enzymatic activity of human endometase/matrilysin-2 and its role in promoting human breast cancer cell invasion (2007), Biochem. J., 403, 31-42.
[Lee 2006] Lee, S.; Desai, K.K.; Iczkowski, K.A.; Newcomer, R.G.; Wu, K.J.; Zhao, Y.; Tan, W.W.; Roycik, M.D.; Sang, Q.A. Coordinated peak expression of MMP-26 and TIMP-4 in preinvasive human prostate tumor (2006), Cell Res., 16, 750-758.
[Skoog 2006] Skoog, T.; Ahokas, K.; Orsmark, C.; Jeskanen, L.; Isaka, K.; Saarialho-Kere, U. MMP-21 is expressed by macrophages and fibroblasts in vivo and in culture (2006), Exp. Dermatol., 15, 775-783.
[Pilka 2006] Pilka, R.; Oborna, I.; Lichnovsky, V.; Havelka, P.; Fingerova, H.; Eriksson, P.; Hansson, S.; Casslen, B. Endometrial expression of the estrogen-sensitive genes MMP-26 and TIMP-4 is altered by a substitution protocol without down-regulation in IVF patients (2006), Hum. Reprod., 21, 3146-3156.
[Mellanen 2006] Mellanen, L.; Lahdevirta, J.; Tervahartiala, T.; Meurman, J.H.; Sorsa, T. Matrix metalloproteinase-7, -8, -9, -25, and -26 and CD43, -45, and -68 cell-markers in HIV-infected patients saliva and gingival tissue (2006), J. Oral Pathol. Med., 35, 530-539.
[Emingil 2006] Emingil, G.; Kuula, H.; Sorsa, T.; Atilla, G. Gingival crevicular fluid matrix metalloproteinase-25 and -26 levels in periodontal disease (2006), J. Periodontol., 77, 664-671.
[Bister 2007] Bister, V.; Skoog, T.; Virolainen, S.; Kiviluoto, T.; Puolakkainen, P.; Saarialho-Kere, U. Increased expression of matrix metalloproteinases-21 and -26 and TIMP-4 in pancreatic adenocarcinoma (2007), Mod. Pathol., 20, 1128-1140.
[Ahokas 2006] Ahokas, K.; Karjalainen-Lindsberg, M.L.; Sihvo, E.; Isaka, K.; Salo, J.; Saarialho-Kere, U. Matrix metalloproteinases 21 and 26 are differentially expressed in esophageal squamous cell cancer (2006), Tumour Biol., 27, 133-141.
[Park 2010] Park, H.I.; Lee, S.; Ullah, A.; Cao, Q.; Sang, Q.X. Effects of detergents on catalytic activity of human endometase/matrilysin 2, a putative cancer biomarker (2010), Anal. Biochem., 396, 262-268.
[Galewska 2010] Galewska, Z.; Romanowicz, L.; Jaworski, S.; Ba?kowski, E. Matrix metalloproteinases, MMP-7 and MMP-26, in plasma and serum of control and preeclamptic umbilical cord blood (2010), Eur. J. Obstet. Gynecol. Reprod. Biol., 150, 152-156.
[Souza Freitas 2009] Souza Freitas, V.; Ferreira de Araujo, C.R.; Alves, P.M.; de Souza, L.B.; Galvao, H.C.; de Almeida Freitas, R. Immunohistochemical expression of matrilysins (MMP-7 and MMP-26) in ameloblastomas and adenomatoid odontogenic tumors (2009), Oral Surg. Oral Med. Oral Pathol. Oral Radiol. Endod., 108, 417-424.
[Zhao 2009] Zhao, Y.G.; Xiao, A.Z.; Ni, J.; Man, Y.G.; Sang, Q.X. Expression of matrix metalloproteinase-26 in multiple human cancer tissues and smooth muscle cells (2009), Ai Zheng, 28, 1168-1175.
[Li 2009] Li, L.; Mei, T.H.; Zhou, X.D.; Zhang, X.G. Expression and clinical significance of matrix metalloproteinase (MMP)-26 protein in non-small cell lung cancer (2009), Ai Zheng, 28, 60-63.
[Kuivanen 2009] Kuivanen, T.; Jeskanen, L.; Kylloenen, L.; Isaka, K.; Saarialho-Kere, U. Matrix metalloproteinase-26 is present more frequently in squamous cell carcinomas of immunosuppressed compared with immunocompetent patients (2009), J. Cutan. Pathol., 36, 929-936.
[Deng 2010] Deng, Y.; Li, W.; Li, Y.; Yang, H.; Xu, H.; Liang, S.; Zhang, L.; Li, Y. Expression of Matrix Metalloproteinase-26 promotes human glioma U251 cell invasion in vitro and in vivo (2010), Oncol. Rep., 23, 69-78.
[Liu 2010] Liu, J.; Cao, B.; Li, Y.; Wu, X.; Wang, Y. GnRH I and II up-regulate MMP-26 expression through the JNK pathway in human cytotrophoblasts (2010), Reprod. Biol. Endocrinol., 8, 5.
[Gruber 2011] Gruber, H.E.; Hoelscher, G.L.; Ingram, J.A.; Hanley, E.N. Matrix metalloproteinase-26, a novel MMP, is constitutively expressed in the human intervertebral disc in vivo and in vitro (2011), Exp. Mol. Pathol., 92, 59-63.
[Zhang 2011] Zhang, Y.; Zhao, H.; Wang, Y.; Lin, Y.; Tan, Y.; Fang, X.; Zheng, L. Non-small cell lung cancer invasion and metastasis promoted by MMP-26 (2011), Mol. Med. Rep., 4, 1201-1209.
[Almeida-Francia 2012] Almeida-Francia, C.C.; Keator, C.S.; Mah, K.; Holden, L.; Hergert, C.; Slayden, O.D. Localization and hormonal regulation of endometrial matrix metalloproteinase-26 in the rhesus macaque (2012), Hum. Reprod., 27, 1723-1734.
[Yang 2012] Yang, H.; Wang, Y.; Li, Y.; Zhang, L.; Deng, Y.; Qi, D.; Li, Y.; Li, W. Roles of matrix metalloproteinase-26 in the growth, invasion and angiogenesis of breast cancer (2012), Oncol. Lett., 4, 832-836.
[Mu 2013] Mu, T.; Liang, W.; Ju, Y.; Wang, Z.; Wang, Z.; Roycik, M.D.; Sang, Q.X.; Yu, D.; Xiang, H.; Fang, X. Efficient soluble expression of secreted matrix metalloproteinase 26 in Brevibacillus choshinensis (2013), Protein Expr. Purif., 91, 125-133.
[Xu 2015] Xu, X.; Ma, J.; Li, C.; Zhao, W.; Xu, Y. Regulation of chondrosarcoma invasion by MMP26 (2015), Tumour Biol., 36, 365-369.
[Zhang 2019] Zhang, G.; Zhang, J.; Li, X.; Meng, X.; Fang, X. Identification of the endoplasmic reticulum localization sequence and N-glycosylation of matrix metalloproteinase 26 (2019), RSC Adv., 9, 23053-23060 .